One subsystem of OptFlux repository model iFap484, a genome-scale metabolic model of Faecalibacterium prausnitzii: 3 reactions and 4 genes.

1. melibiose transport in via symport (periplasm)
   H+ [extraorganism] + Melibiose_C12H22O11 [extraorganism] → H+ [cytosol] + Melibiose_C12H22O11 [cytosol]
   Genes: FAEPRAA2165_02255

2. a-galactosidase (melibiose), EC 3.2.1.22
   H2O_H2O + Melibiose_C12H22O11 → D-Glucose_C6H12O6 + D-Galactose_C6H12O6  (cytosol)
   Genes: FAEPRAA2165_02256 and FAEPRAA2165_03211

3. D-glucose O-acetyltransferase, EC 2.3.1.79
   D-Glucose_C6H12O6 + Acetyl-CoA_C23H38N7O17P3S ⇌ Coenzyme A_C21H36N7O16P3S + 6-Acetyl-D-glucose_C8H14O7  (cytosol)
   Genes: FAEPRAA2165_02581

Genes: FAEPRAA2165_02581, FAEPRAA2165_02256, FAEPRAA2165_03211, FAEPRAA2165_02255

Subsystem: Melibiose